# NCAN protein (gene NCAN, UniProt A8KC79, BMDBP02064)

Organism: Bos taurus
Type: enzyme
General function: Involved in calcium ion binding

## Associated metabolites
Sucrose